ZNF512B (Homo sapiens): relations recorded in Comparative Toxicogenomics Database
This database curates links between chemicals and genes. Its gene-to-gene pairs are inferred by rule, often only because both genes are linked to the same chemical, so the cited papers may not show a direct effect.

ZNF512B has its state changed by OGA.
ZNF512B is affected by (-)-epigallocatechin 3-gallate [PMID 22079256]; Arsenic [PMID 25304211]; FR900359 [PMID 37730182]; N,N,N',N'-tetrakis(2-pyridylmethyl)ethylenediamine [PMID 12756304]; acrylamide [PMID 32763439]; aflatoxin B1 [PMID 30157460]; all-trans-retinoic acid [PMID 33167477]; aristolochic acid A [PMID 33212167]; benzo[a]pyrene [PMID 27901495, 32234424]; butanal [PMID 26079696]; caffeine [PMID 35688186]; copper(II) sulfate [PMID 19549813]; cyclosporin A [PMID 20106945, 25562108]; dicrotophos [PMID 28302478]; enzyme inhibitor [PMID 23301498]; methylmercury chloride [PMID 28001369]; nickel dichloride [PMID 17312168]; paracetamol [PMID 21420995, 22230336, 29067470]; potassium chromate [PMID 22079256]; valproic acid [PMID 23179753, 25979313, 28001369, 29154799].